Type: protein
Organism: Homo sapiens

Targets:
- [this protein] up-regulates the activity of PTK2 (indirect). PMID 15688067
- [this protein] is a component of AIIB/b3 integrin (complex). PMID 16988024
- [this protein] is a component of Av/b3 integrin (complex). PMID 16988024
- [this protein] increases the expression of BMP2 by transcriptional regulation. PMID 40993391
- [this protein] increases the expression of GREM1 by transcriptional regulation. PMID 40993391

Regulator: ITGB3
Identifier: P05106
Protein name: Integrin beta-3